LRP-1 Matricellular Receptor Involvement in Triple Negative Breast Cancer Tumor Angiogenesis
LRP-1 Matricellular Receptor Involvement in Triple Negative Breast Cancer Tumor Angiogenesis. Océane Campion, et al. Biomedicines. 2021 Oct;9(10):1430. PMC8533426, F5

LRP-1 may affect angiogenesis through TGF-β signaling and the plasminogen/plasmin system modulation. (A) Colored heatmap generated from proteomics analysis data using the ggplot2 R package reflecting LRP-1’s influence in 24 h shLRP-1 and shCtrl MDA-MB-231 TCM. Comparison of proteomics profiles between shLRP-1 and shCtrl triplicate. Logarithmic scale of fold change from 1.5 to –1.5. (B) Representative pathway of LRP-1 modulations in MDA-MB-231 secretome. Among selective known genes linked to cancer progression and/or angiogenesis, protein–protein interactions were mapped using Ingenuity Pathways Analysis. TGF-β signaling (governed by TGF-β1, on the left) and the plasminogen/plasmin system (represented by PLG/PLAT, on the right) stand out for their privileged place within these multiple interactions organized around LRP-1.

Automatic matches of the figure's words to Homo sapiens gene names (unchecked): FUSE, GAN, PLAT, CFH, FST, C3, TGFB1, TIMP2, ANGPTL2, COL1A1, IGFBP1, PLG
